Biotin--protein ligase (gene HLCS, UniProt P50747, HMDBP00509, locus 21q22.13); also called Biotin apo-protein ligase, Biotin--[acetyl-CoA-carboxylase] ligase, Biotin--[methylcrotonoyl-CoA-carboxylase] ligase, Biotin--[methylmalonyl-CoA-carboxytransferase] ligase, Biotin--[propionyl-CoA-carboxylase [ATP-hydrolyzing]] ligase, HCS, Holocarboxylase synthetase

Organism: Homo sapiens
Type: enzyme
EC: 6.3.4.-, 6.3.4.9, 6.3.4.10, 6.3.4.11, 6.3.4.15
Location: Cytoplasm; Mitochondrion
General function: Involved in biotin-[acetyl-CoA-carboxylase] ligase activity
Specific function: Post-translational modification of specific protein by attachment of biotin. Acts on various carboxylases such as acetyl-CoA-carboxylase, pyruvate carboxylase, propionyl CoA carboxylase, and 3-methylcrotonyl CoA carboxylase.
Domains: BPL_C (PF02237), BPL_LipA_LipB (PF03099)

Reactions:
Adenosine triphosphate + Biotin + apo-[methylmalonyl-CoA:pyruvate carboxytransferase] = Adenosine monophosphate + Pyrophosphate + [methylmalonyl-CoA:pyruvate carboxytransferase] (experimental data)
Adenosine triphosphate + Biotin + apo-[propionyl-CoA:carbon-dioxide ligase (ADP-forming)] = Adenosine monophosphate + Pyrophosphate + [propionyl-CoA:carbon-dioxide ligase (ADP-forming)] (experimental data)
Adenosine triphosphate + Biotin + apo-[3-methylcrotonoyl-CoA:carbon-dioxide ligase (ADP-forming)] = Adenosine monophosphate + Pyrophosphate + [3-methylcrotonoyl-CoA:carbon-dioxide ligase (ADP-forming)] (experimental data)
Adenosine triphosphate + Biotin + apo-[acetyl-CoA:carbon-dioxide ligase (ADP-forming)] = Adenosine monophosphate + Pyrophosphate + [acetyl-CoA:carbon-dioxide ligase (ADP-forming)] (experimental data)
reaction R01074 (experimental data)
Biotinyl-5'-AMP+Apo-[carboxylase] = Adenosine monophosphate + Holo-[carboxylase] (experimental data; R05145)

Associated metabolites:
Biotin (PMID 16359899, 16772434, 17056793); Adenosine monophosphate; Pyrophosphate; Adenosine triphosphate; Phosphate; Biotinyl-5'-AMP

Pathways:
Biotin Metabolism (SMP00066); Biotin metabolism (map00780); Biotinidase Deficiency (SMP00174); Multiple carboxylase deficiency, neonatal or early onset form (SMP00564)

Gene Ontology:
Biological process: cell proliferation; histone biotinylation; response to biotin
Cellular component: nuclear matrix; chromatin; nuclear lamina; mitochondrion; cytosol
Function: ligase activity; ligase activity, forming carbon-nitrogen bonds; catalytic activity; biotin-protein ligase activity; biotin-[acetyl-coa-carboxylase] ligase activity
Molecular function: biotin-[acetyl-CoA-carboxylase] ligase activity; biotin-[methylcrotonoyl-CoA-carboxylase] ligase activity; biotin-[methylmalonyl-CoA-carboxytransferase] ligase activity; biotin-[propionyl-CoA-carboxylase (ATP-hydrolyzing)] ligase activity; ATP binding; biotin binding
Process: metabolic process; macromolecule metabolic process; macromolecule modification; protein modification process

References:
PMID 15489334, PMID 18669648, PMID 16959974, PMID 10830953, PMID 7842009, PMID 11735028, PMID 9503011, PMID 8541348, PMID 8817339, PMID 9396568, PMID 10190325, PMID 10590022, PMID 12124727, PMID 12633764, PMID 16134170, PMID 18429047